ACVR2B (activin A receptor, type IIB)
Signalling relations curated in SPIKE. Organism: Homo sapiens.

Member of: ACVR2A/B (family)